RHEA:47920: ganglioside GM2 (d18:1(4E)/18:0) + H2O = ganglioside GA2 (d18:1(4E)/18:0) + N-acetylneuraminate

Left side:
- ganglioside GM2 (d18:1(4E)/18:0) [ganglioside GM2 (18:0) (1−)]: CHEBI:78485; formula C67H120N3O26, charge -1; SMILES CCCCCCCCCCCCC/C=C/[C@@H](O)[C@H](CO[C@@H]1O[C@H](CO)[C@@H](O[C@@H]2O[C@H](CO)[C@H](O[C@@H]3O[C@H](CO)[C@H](O)[C@H](O)[C@H]3NC(C)=O)[C@H](O[C@]3(C(=O)[O-])C[C@H](O)[C@@H](NC(C)=O)[C@H]([C@H](O)[C@H](O)CO)O3)[C@H]2O)[C@H](O)[C@H]1O)NC(=O)CCCCCCCCCCCCCCCCC
- H2O [water]: CHEBI:15377; formula H2O, charge 0; SMILES O
Right side:
- ganglioside GA2 (d18:1(4E)/18:0) [N-acetyl-β-D-galactosaminyl-(1→4)-β-D-galactosyl-(1→4)-β-D-glucosyl-(1↔1')-N-stearoylsphingosine]: CHEBI:78486; formula C56H104N2O18, charge 0; SMILES CCCCCCCCCCCCC/C=C/[C@@H](O)[C@H](CO[C@@H]1O[C@H](CO)[C@@H](O[C@@H]2O[C@H](CO)[C@H](O[C@@H]3O[C@H](CO)[C@H](O)[C@H](O)[C@H]3NC(C)=O)[C@H](O)[C@H]2O)[C@H](O)[C@H]1O)NC(=O)CCCCCCCCCCCCCCCCC
- N-acetylneuraminate: CHEBI:35418; formula C11H18NO9, charge -1; SMILES CC(=O)N[C@H]1[C@H]([C@H](O)[C@H](O)CO)OC(O)(C(=O)[O-])C[C@@H]1O
Reaction SMILES (left to right): [H][C@@]1([C@H](O)[C@H](O)CO)O[C@@](O[C@@H]2[C@@H](O)[C@H](O[C@H]3[C@H](O)[C@@H](O)[C@H](OC[C@H](NC(=O)CCCCCCCCCCCCCCCCC)[C@H](O)/C=C/CCCCCCCCCCCCC)O[C@@H]3CO)O[C@H](CO)[C@@H]2O[C@@H]2O[C@H](CO)[C@H](O)[C@H](O)[C@H]2NC(C)=O)(C(=O)[O-])C[C@H](O)[C@H]1NC(C)=O.[H]O[H]>>CCCCCCCCCCCCC/C=C/[C@@H](O)[C@H](CO[C@@H]1O[C@H](CO)[C@@H](O[C@@H]2O[C@H](CO)[C@H](O[C@@H]3O[C@H](CO)[C@H](O)[C@H](O)[C@H]3NC(C)=O)[C@H](O)[C@H]2O)[C@H](O)[C@H]1O)NC(=O)CCCCCCCCCCCCCCCCC.[H][C@@]1([C@H](O)[C@H](O)CO)OC(O)(C(=O)[O-])C[C@H](O)[C@H]1NC(C)=O
Status: approved, chemically balanced.
Specific form of: a ganglioside GM2 (d18:1(4E)) + H2O = a ganglioside GA2 (d18:1(4E)) + N-acetylneuraminate (RHEA:48068)

Literature: PMID:11696012
